Domperidone
Rattus norvegicus, Comparative Toxicogenomics Database, MeSH D004294

Domperidone binds to protein:
- Drd2 (PMID 12130853)

Domperidone results in increased expression of protein:
- Prl (PMID 1874184)

Interactions in context:
- Domperidone binds to and results in decreased activity of DRD2 protein (PMID 10626749, 12071432, 2571179)

Effects on cell and tissue processes:
- Domperidone inhibits the reaction [N,N-di-n-propyldopamine results in decreased regulation of blood pressure], in Arteries (PMID 7252851)
- Domperidone inhibits the reaction [Pergolide results in decreased regulation of blood pressure], in Tail, Arteries (PMID 6707926)
- Domperidone inhibits the reaction [Pergolide results in decreased regulation of heart rate], in Heart (PMID 6707926)
